PCDH
Organism: Homo sapiens
Source: CellChatDB complex, pathway

Members (53):
1. PCDHA1, PCDHA10, PCDHA11, PCDHA12, PCDHA13, PCDHA2, PCDHA3, PCDHA4, PCDHA5, PCDHA6, PCDHA7, PCDHA8, PCDHA9, PCDHAC1, PCDHAC2, PCDHB1, PCDHB10, PCDHB11, PCDHB12, PCDHB13, PCDHB14, PCDHB15, PCDHB16, PCDHB2, PCDHB3, PCDHB4, PCDHB5, PCDHB6, PCDHB7, PCDHB8, PCDHB9, PCDHGA1, PCDHGA10, PCDHGA11, PCDHGA12, PCDHGA2, PCDHGA3, PCDHGA4, PCDHGA5, PCDHGA6, PCDHGA7, PCDHGA8, PCDHGA9, PCDHGB1, PCDHGB2, PCDHGB3, PCDHGB4, PCDHGB5, PCDHGB6, PCDHGB7
2. PCDHGC3, PCDHGC4, PCDHGC5